Text mining of the figure suggests these Homo sapiens genes: SAMD9L, TRADD, TRAF2, TRAF4, TRAF5, TRAF3, CYLD, BECN1, FADD, APAF1, RIPK1, ATG7, ATG5, ATG3, CASP7, RIPK3, MLKL

Caption: Near-infrared (NIR)-triggered photothermal action in MDA-MB-231 and MCF7 cell lines: the illustration shows irinotecan hydrochloride (IT) on-demand release from irinotecan-loaded biotinylated carbon nanodots (CDs-PEG-BT/IT) by means of hyperthermia. The cross-talks among apoptosis, autophagy and necroptosis are showed. After internalization, CDs-PEG-BT/IT act as nanoheaters under NIR irradiation promoting massive irinotecan release and generating hyperthermia so as to induce cell death. The increased expression of several proapoptotic factors, including Tumour Necrosis Factor α (TNFα), caspase 3 (CASP3), caspase 7 (CASP7), and caspase 9 (CASP9), acted to trigger cell death via apoptosis in MDA-MB-231. Additionally, the simultaneous upregulation of autophagic-related genes (ATG12, ATG3, and BECN1) and necroptosis marker collaborating network suggests the existence of simultaneous death mechanisms reinforcing the antitumor effect. In MCF7 cells with increased apoptotic threshold because of the absence of functional CASP3 and downregulation of APAF1, CASP7, and CASP9, CDs-PEG-BT/IT promote the upregulation of TNFα/RIPK1-dependent pathway, thus overcoming apoptosis resistance through the necroptotic pathway (red arrow).
Paper: Carbon Nanodots for On Demand Chemophotothermal Therapy Combination to Elicit Necroptosis: Overcoming Apoptosis Resistance in Breast Cancer Cell Lines. Aldo Nicosia, et al. Cancers (Basel). 2020 Nov;12(11):3114. PMC7692354, F1
Pathway figure: Near-infrared (NIR)-triggered photothermal action in MDA-MB-231 and MCF7 cell lines: the illustration shows irinotecan hydrochloride (IT) on-demand release from irinotecan-loaded biotinylated carbon nanodots (CDs-PEG-BT/IT) by means of hyperthermia
